MNXR193202: reaction in the MetaNetX namespace

Reaction: D-alanine (MNXM1105731) + a nascent peptidoglycan with L,D cross links (containing meso-diaminopimelate and no D-alanine) (MNXM1134081) = a peptidoglycan internal segment with (L-alanyl-gamma-D-glutamyl-meso-2,6-diaminopimelate) tripeptide (MNXM1133943) + a nascent peptidoglycan with (L-alanyl-gamma-D-glutamyl-meso-2,6-diaminopimeloyl-D-alanine) tetrapeptide (MNXM146520)
Not balanced or not checked.
Compounds:
- D-alanine (MNXM1105731; chebi:57416), C3H7NO2, charge 0, SMILES C[C@@H]([NH3+])C(=O)[O-]
- a nascent peptidoglycan with L,D cross links (containing meso-diaminopimelate and no D-alanine) (MNXM1134081; metacycM:CPD-23432), C123H191N12O45P2*3, charge -6, SMILES [*]O[C@@H]1O[C@H](CO)[C@@H](O[C@@H]2O[C@H](CO)[C@@H](O[*])[C@H](O)[C@H]2NC(C)=O)[C@H](O[C@H](C)C(=O)N[C@@H](C)C(=O)N[C@H](CCC(=O)N[C@@H](CCC[C@@H](NC(=O)[C@H](CCC[C@@H]([NH3+])C(=O)[O-])NC(=O)CC[C@@H](NC(=O)[C@H](C)NC(=O)[C@@H](C)O[C@@H]2[C@@H](NC(C)=O)[C@@H](OP(=O)([O-])OP(=O)([O-])OC/C=C(/C)CC/C=C(/C)CC/C=C(/C)CC/C=C(/C)CC/C=C(/C)CC/C=C(/C)CC/C=C(/C)CC/C=C(/C)CC/C=C(\C)CC/C=C(\C)CCC=C(C)C)O[C@H](CO)[C@H]2O[C@@H]2O[C@H](CO)[C@@H](O[*])[C@H](O)[C@H]2NC(C)=O)C(=O)[O-])C(=O)[O-])C(=O)[O-])C(=O)[O-])[C@H]1NC(C)=O
- a peptidoglycan internal segment with (L-alanyl-gamma-D-glutamyl-meso-2,6-diaminopimelate) tripeptide (MNXM1133943; metacycM:A-PEPTIDOGLYCAN-MDAP-TRIPEPTIDE), C34H52N6O20*2, charge -2, SMILES [*]O[C@@H]1O[C@H](CO)[C@@H](O[C@@H]2O[C@H](CO)[C@@H](O[*])[C@H](O)[C@H]2NC(C)=O)[C@H](O[C@H](C)C(=O)N[C@@H](C)C(=O)N[C@H](CCC(=O)N[C@@H](CCC[C@@H]([NH3+])C(=O)[O-])C(=O)[O-])C(=O)[O-])[C@H]1NC(C)=O
- a nascent peptidoglycan with (L-alanyl-gamma-D-glutamyl-meso-2,6-diaminopimeloyl-D-alanine) tetrapeptide (MNXM146520; metacycM:CPD-17926), C92H146N7O27P2*, charge -4, SMILES [*]O[C@H]1[C@H](O)[C@@H](NC(C)=O)[C@H](O[C@H]2[C@H](O[C@H](C)C(=O)N[C@@H](C)C(=O)N[C@H](CCC(=O)N[C@@H](CCC[C@@H]([NH3+])C(=O)[O-])C(=O)N[C@H](C)C(=O)[O-])C(=O)[O-])[C@@H](NC(C)=O)[C@@H](OP(=O)([O-])OP(=O)([O-])OC/C=C(/C)CC/C=C(/C)CC/C=C(/C)CC/C=C(/C)CC/C=C(/C)CC/C=C(/C)CC/C=C(/C)CC/C=C(/C)CC/C=C(\C)CC/C=C(\C)CCC=C(C)C)O[C@@H]2CO)O[C@@H]1CO

The same reaction in each source database:
- MetaCyc RXN-21535: a nascent peptidoglycan with (L-alanyl-gamma-D-glutamyl-meso-2,6-diaminopimeloyl-D-alanine) tetrapeptide + a peptidoglycan internal segment with (L-alanyl-gamma-D-glutamyl-meso-2,6-diaminopimelate) tripeptide => a nascent peptidoglycan with L,D cross links (containing meso-diaminopimelate and no D-alanine) + D-alanine
